FAD reductase [NAD(P)H]
Rhea reaction RHEA:30151

Enzyme classification: EC 1.5.1.45, FAD reductase [NAD(P)H]
Equation: FADH2 + NADP(+) = FAD + NADPH + 2 H(+)
Left side:
- FADH2 [FADH2(2−)]: CHEBI:58307; formula C27H33N9O15P2, charge -2; SMILES Cc1cc2c(cc1C)N(C[C@H](O)[C@H](O)[C@H](O)COP(=O)([O-])OP(=O)([O-])OC[C@H]1O[C@@H](n3cnc4c(N)ncnc43)[C@H](O)[C@@H]1O)c1[nH]c(=O)[nH]c(=O)c1N2
- NADP(+) [NADP(3−)]: CHEBI:58349; formula C21H25N7O17P3, charge -3; SMILES NC(=O)c1ccc[n+]([C@@H]2O[C@H](COP(=O)([O-])OP(=O)([O-])OC[C@H]3O[C@@H](n4cnc5c(N)ncnc54)[C@H](OP(=O)([O-])[O-])[C@@H]3O)[C@@H](O)[C@H]2O)c1
Right side:
- FAD [FAD(3−)]: CHEBI:57692; formula C27H30N9O15P2, charge -3; SMILES Cc1cc2nc3c(=O)[n-]c(=O)nc-3n(C[C@H](O)[C@H](O)[C@H](O)COP(=O)([O-])OP(=O)([O-])OC[C@H]3O[C@@H](n4cnc5c(N)ncnc54)[C@H](O)[C@@H]3O)c2cc1C
- NADPH [NADPH(4−)]: CHEBI:57783; formula C21H26N7O17P3, charge -4; SMILES NC(=O)C1=CN([C@@H]2O[C@H](COP(=O)([O-])OP(=O)([O-])OC[C@H]3O[C@@H](n4cnc5c(N)ncnc54)[C@H](OP(=O)([O-])[O-])[C@@H]3O)[C@@H](O)[C@H]2O)C=CC1
- 2 x H(+) [hydron]: CHEBI:15378; formula H, charge 1; SMILES [H+]
Reaction SMILES (left to right): CC1=CC2=C(C=C1C)N(C[C@H](O)[C@H](O)[C@H](O)COP(=O)([O-])OP(=O)([O-])OC[C@H]1O[C@@H](N3C=NC4=C3N=CN=C4N)[C@H](O)[C@@H]1O)C1=C(N2)C(=O)NC(=O)N1.NC(=O)C1=CC=C[N+]([C@@H]2O[C@H](COP(=O)([O-])OP(=O)([O-])OC[C@H]3O[C@@H](N4C=NC5=C4N=CN=C5N)[C@H](OP(=O)([O-])[O-])[C@@H]3O)[C@@H](O)[C@H]2O)=C1>>CC1=CC2=C(C=C1C)N(C[C@H](O)[C@H](O)[C@H](O)COP(=O)([O-])OP(=O)([O-])OC[C@H]1O[C@@H](N3C=NC4=C3N=CN=C4N)[C@H](O)[C@@H]1O)C1=NC(=O)[N-]C(=O)C1=N2.NC(=O)C1=CN([C@@H]2O[C@H](COP(=O)([O-])OP(=O)([O-])OC[C@H]3O[C@@H](N4C=NC5=C4N=CN=C5N)[C@H](OP(=O)([O-])[O-])[C@@H]3O)[C@@H](O)[C@H]2O)C=CC1.[H+].[H+]
Status: approved, chemically balanced.
Gene Ontology function: GO:0003959 NADPH dehydrogenase activity
Cross-references: KEGG R09520; MetaCyc RXN-13750
Specific form of: A + NADPH + H(+) = AH2 + NADP(+) (RHEA:13149); FADH2 + A = FAD + AH2 + H(+) (RHEA:58680)

Enzymes curated in Swiss-Prot (7 proteins, 7 organisms):
- Aspergillus oryzae (strain ATCC 42149 / RIB 40) (Yellow koji mold): aoiQ, Bifunctional methyltransferase-halogenase aoiQ (Q2U888; physiological direction right-to-left; experimental; PMID:33957045)
- Geobacillus thermodenitrificans (strain NG80-2): GTNG_3158, NAD(P)H-dependent FAD/FMN reductase GTNG_3158 (A4IT49; experimental; PMID:19942660)
- Streptomyces viridifaciens: vlmR, NADPH-flavin oxidoreductase (O34138; experimental; PMID:9287340)
- Aspergillus nidulans (strain FGSC A4 / ATCC 38163 / CBS 112.46 / NRRL 194 / M139) (Emericella nidulans): ndlE, Bifunctional methyltransferase-halogenase ndlE (C8VB32; physiological direction right-to-left; by similarity)
- Penicillium nalgiovense: ngvE, Flavin-dependent halogenase ngvE (A0A1V6YVX2; physiological direction right-to-left; by similarity)
- Trichoderma harzianum (strain CBS 226.95 / KCTC 16976) (Green mold) (Hypocrea lixii): hznE, Bifunctional methyltransferase-halogenase hznE (A0A2T4A5D4; physiological direction right-to-left; by similarity)
- Trichoderma reesei (strain QM6a) (Filamentous fungus) (Hypocrea jecorina): dia5, Bifunctional methyltransferase-halogenase dia5 (G0RVB5; physiological direction right-to-left; by similarity)

Literature: PMID:8436123, PMID:19942660, PMID:8360156
